Possible Homo sapiens genes, matched automatically to the figure's text: STAT2, IRF9, TYK2, IFNGR2, JAK2, STAT3, IFNAR2

Caption: The main transduction pathway of IFN signaling. (A) IFN first binds to the heterodimers of IFNAR1 and IFNAR2, causing phosphorylation of JAK1 and TYK2, followed by phosphorylation of STAT1 and STAT2. Phosphorylated STATs form heterodimers that enter the nucleus and bind to IRF9 to form ISGF3, which subsequently binds to the transcriptional enhancer ISRE, triggering transcriptional induction of ISG. (B) Type II IFNs first bind to IFNGR1 and IFNGR2, causing phosphorylation of STAT1 and STAT2. The phosphorylated STAT forms a heterodimer that enters the nucleus and binds to IRF9 to form ISGF3. ISGF3 subsequently binds to the transcriptional enhancer ISRE, triggering the transcriptional induction of ISG. In addition, phosphorylated STAT1 homodimers, STAT3 homodimers and STAT1-STAT3 heterodimers enter the nucleus. These dimers bind to GAS elements to induce transcription factor production and initiate a second wave of gene expression; (C) Type III IFN binds to IFNLR1 and IL10R2, followed by the same response as the type I IFN signaling cascade.
Paper: The gamble between oncolytic virus therapy and IFN. Qingbo Li, et al. Front Immunol. 2022;13:971674. PMC9453641, F1
Pathway figure: Gamble between oncolytic virus therapy and IFN
